Putative peptidyl-tRNA hydrolase PTRHD1 (gene PTRHD1, UniProt Q6GMV3, HMDBP11904, locus 2p23.3); also called Peptidyl-tRNA hydrolase domain-containing protein 1

Organism: Homo sapiens
EC: 3.1.1.29

Reactions
N-substituted aminoacyl-tRNA+Water = N-substituted amino acid + tRNA (experimental data)

Associated metabolites
Water

Gene Ontology
Biological process: peptidyl-tyrosine dephosphorylation
Molecular function: protein tyrosine phosphatase activity; aminoacyl-tRNA hydrolase activity